Visual network mapping of authors and co-cited authors in PI3K/Akt signaling pathway research in ischemic stroke; (a) network of authors with at least three publications generated using VOSviewer
Exploring research trends and hotspots in PI3K/Akt signaling pathway in ischemic stroke: a bibliometric analysis. Yingquan Liu, et al. Front Mol Neurosci. 2025;18(NA). PMC12230055, F4

Visual network mapping of authors and co-cited authors in PI3K/Akt signaling pathway research in ischemic stroke; (a) network of authors with at least three publications generated using VOSviewer. Different nodes in the graph represent different core authors and different color bands indicate different collaborative clusters; (b) network of co-cited authors with at least 20 citations generated using VOSviewer and Pajek. Different nodes represent different co-cited authors, node size is proportional to the number of citations, and different color bands represent different clusters
